# T-box(Trp) regulon

Organism: Bacillus clausii KSM-K16
Source: RegPrecise 3
Regulator type: RNA regulatory element
Size: 1 genes in 1 operons
Method: comparative genomics reconstruction; positions are relative to the first gene's start codon

Regulated operons:
- trpS. Element: TTTAAGCGATGAAGA... at -306 (score 115.2). Genes: trpS (ABC0274): Tryptophanyl-tRNA synthetase (EC 6.1.1.2).

Biological process: Amino acid metabolism
Effector: Trp-tRNA
Regulator family: RF00230
Regulog: T-box(Trp) - Bacillales
